Organism: Homo sapiens
Category: Metabolic

Proteins:
Cytochrome P450 3A4 (CYP3A4, P08684)

Compounds and other labels in the diagram:
Liver; Phenacemide

Summary:
Metabolites of sildenafil are predicted with biotransformer.

References:
PMID 35536252

Pathway: Phenacemide Predicted Metabolism Pathway (PW176350)